Pathway figure: Deciphering the Key Regulatory Roles of KLF6 and Bta-miR-148a on Milk Fat Metabolism in Bovine Mammary Epithelial Cells
Paper: Deciphering the Key Regulatory Roles of KLF6 and Bta-miR-148a on Milk Fat Metabolism in Bovine Mammary Epithelial Cells. Ambreen Iqbal, et al. Genes (Basel). 2022 Oct;13(10):1828. PMC9602136, F14
Automatic matches of the figure's words to Homo sapiens gene names (unchecked): APOA1, PLTP, ME1

Caption: Analysis of lipid metabolism-related genes (A) The KEGG pathway of PPARA. Arrows points out the PPARA pathways genes associated with lipogenesis and cholesterol metabolism (B) The relative mRNA expression of PPARA and its pathway related genes in the KLF6-KO-BMECs and normal BMECs. ** p < 0.01, *** p < 0.001.
